Organism: Homo sapiens
Source: OmniPath curated transcription factor targets

Targets, with the resources that list them (18):
- APOA5 (apolipoprotein A5): CollecTRI, DoRothEA, ExTRI, HOCOMOCO, TRRUST; PMID 15781255, 15790933, 16448983
- BMAL1 (basic helix-loop-helix ARNT like 1): CollecTRI, ExTRI, GEREDB, SIGNOR; PMID 15312644, 15312651, 15821743, 20211758, 20817722, 22244086, 24737872
- CYP19A1 (cytochrome P450 family 19 subfamily A member 1): CollecTRI, DoRothEA, ExTRI, GEREDB, HTRI, HTRIdb; PMID 19439415, 24119295
- E2F1 (E2F transcription factor 1): CollecTRI, DoRothEA, TRRUST; PMID 24891616
- EPO (erythropoietin): CollecTRI, DoRothEA, HTRI, HTRIdb; PMID 7891708
- ITPR1 (inositol 1,4,5-trisphosphate receptor type 1): CollecTRI, ExTRI, SIGNOR; PMID 19381306, 23697635
- NLGN1 (neuroligin 1): CollecTRI, ExTRI, SIGNOR; PMID 23697635, 28608249
- NPAS2 (neuronal PAS domain protein 2): CollecTRI, ExTRI, SIGNOR; PMID 20817722
- NPSR1 (neuropeptide S receptor 1): CollecTRI, DoRothEA, TRRUST; PMID 23565190
- NR1D1 (nuclear receptor subfamily 1 group D member 1): CollecTRI, DoRothEA, DoRothEA-A, ExTRI, HTRI, HTRIdb, NTNU.Curated, TRRUST; PMID 12377782, 22024429
- NTRK2 (neurotrophic receptor tyrosine kinase 2): CollecTRI, ExTRI, SIGNOR; PMID 23697635, 28608249
- PCP2 (Purkinje cell protein 2): CollecTRI, SIGNOR, TFactS; PMID 19381306
- PCP4 (Purkinje cell protein 4): CollecTRI, SIGNOR; PMID 19381306
- SHH (sonic hedgehog signaling molecule): CollecTRI, SIGNOR; PMID 19381306
- SLC1A6 (solute carrier family 1 member 6): CollecTRI, SIGNOR; PMID 19381306
- SMAD2 (SMAD family member 2): KEGG
- TIFA (TRAF interacting protein with forkhead associated domain): KEGG
- TUBA1B (tubulin alpha 1b): CollecTRI, DoRothEA, DoRothEA-A, ORegAnno, TRRUST; PMID 23029400

Transcription factor: RORA (RAR related orphan receptor A)
